benzoate degradation I (aerobic) (MetaCyc pathway; reactions matched in BKMS-react)

- benzoate 1,2-dioxygenase (EC 1.14.12.10): benzoate + NADH + H+ + O2 = (1R,6S)-1,6-dihydroxycyclohexa-2,4-diene-1-carboxylate + NAD+
   note: BenA,BenB,BenC; natural substrates
   ids: KEGG R05621,R07188; MetaCyc BENZOATE-12-DIOXYGENASE-RXN; BRENDA BR37112,BS260922,BS398823
- 1,6-dihydroxycyclohexa-2,4-diene-1-carboxylate dehydrogenase (EC 1.3.1.25): (1R,6S)-1,6-dihydroxycyclohexa-2,4-diene-1-carboxylate + NAD+ = catechol + CO2 + NADH + H+
   note: BenD; natural substrates
   ids: KEGG R00813; MetaCyc 1.3.1.25-RXN; BRENDA BR48039,BS359444
Gene names in square brackets are Swiss-Prot proteins with that EC number.